Prot (MGI:MGI:107578)
GO-CAM causal activity model. Organism: Mus musculus.

Annotated activities:
- Prot has L-proline transmembrane transporter activity [sequence alignment: PMID 7651355]
Other statements:
- Prot has no recorded location [no data found: GO_REF:0000015]